# rifampicin:NADPH:oxygen oxidoreductase (2'-N-hydroxyrifampicin-forming)
KEGG reaction R11152

[Equation]
Rifampicin + NADPH + Oxygen + H+ <=> 2-Hydroxy-2,27-secorifampicin + NADP+ + H2O

[Compounds]
H2O (C00001, H2O)
NADPH (C00005, C21H30N7O17P3)
NADP+ (C00006, C21H29N7O17P3)
Oxygen (C00007, O2)
H+ (C00080, H)
Rifampicin (C06688, C43H58N4O12)
2-Hydroxy-2,27-secorifampicin (C22649)

[Substrate-product pairs]
NADPH / NADP+ (RC00001)
Rifampicin / 2-Hydroxy-2,27-secorifampicin (RC03585)

[Enzymes]
rifampicin monooxygenase (EC 1.14.13.211)

[Orthologs]
rifampicin monooxygenase (iri, rox, K21267)

[Comment]
NADH (see R11151)

[References]
Liu LK et al. Structural Evidence for Rifampicin Monooxygenase Inactivating Rifampicin by Cleaving Its Ansa-Bridge. Biochemistry 57:2065-2068 (2018) PMID:29578336
